MNXR188460: 5-methylthioribose-1-phosphate isomerase

Reaction: 5-(methylsulfanyl)-alpha-D-ribose 1-phosphate (MNXM1363840) = 5-(methylsulfanyl)-D-ribulose 1-phosphate (MNXM737603)
Mass and charge balanced.
Compounds:
- 5-(methylsulfanyl)-alpha-D-ribose 1-phosphate (MNXM1363840; chebi:58533), C6H11O7PS, charge -2, SMILES CSC[C@H]1O[C@H](OP(=O)([O-])[O-])[C@H](O)[C@@H]1O
- 5-(methylsulfanyl)-D-ribulose 1-phosphate (MNXM737603; chebi:58548), C6H11O7PS, charge -2, SMILES CSC[C@@H](O)[C@@H](O)C(=O)COP(=O)([O-])[O-]
EC numbers: 5.3.1.23 (S-methyl-5-thioribose-1-phosphate isomerase)

The same reaction in each source database:
- BiGG MTRI (5-methylthioribose-1-phosphate isomerase): 5-Methylthio-5-deoxy-D-ribulose 1-phosphate = 5-Methylthio-5-deoxy-D-ribose 1-phosphate
- KEGG R04420 (5-methylthio-5-deoxy-D-ribose-1-phosphate ketol-isomerase): S-Methyl-5-thio-D-ribose 1-phosphate <=> S-Methyl-5-thio-D-ribulose 1-phosphate
- MetaCyc 5.3.1.23-RXN: S-methyl-5-thio-alpha-D-ribose 1-phosphate <=> S-methyl-5-thio-D-ribulose 1-phosphate
- Rhea 19989: 5-(methylsulfanyl)-alpha-D-ribose 1-phosphate = 5-(methylsulfanyl)-D-ribulose 1-phosphate
- ModelSEED rxn03057 (5-Methylthio-5-deoxy-D-ribose-1-phosphate ketol-isomerase; 1-PMTR isomerase; 1-phospho-5'-S-methylthioribose isomerase; 5-methylthio-5-deoxy-D-ribose-1-phosphate ketol-isomerase; 5-methylthioribose-1-phosphateisomerase; MTRI; R04420; S-methyl-5-thio-5-deoxy-D-ribose-1-phosphate aldose-ketose-isomerase; S-methyl-5-thio-5-deoxy-D-ribose-1-phosphate ketol-isomerase; S-methyl-5-thio-D-ribose-1-phosphate aldose-ketose-isomerase; S-methyl-5-thio-alpha-D-ribose-1-phosphate aldose-ketose-isomerase; S-methyl-5-thioribose-1-phosphate isomerase; methylthioribose 1-phosphate isomerase): methylthioribose-1-phosphate = methylthioribulose-1-phosphate
- VMH MTRI: 5-Methylthio-5-deoxy-D-ribose 1-phosphate => 5-Methylthio-5-deoxy-D-ribulose 1-phosphate
